MNXR191683: reaction in the MetaNetX namespace

Reaction: CO2 + butan-2-one + ATP + 2 H2O = 3 H(+) + 3-oxopentanoate + AMP + 2 phosphate
Mass and charge balanced.

The same reaction in each source database:
- ModelSEED rxn48101: 2 H2O + ATP + CO2 + MEK = 2 Phosphate + AMP + 4 H+ + 3-Oxopentanoate
